PI3K dependent signal pathway
An Enigmatic Tail of CD28 Signaling. Jonathan S. Boomer, et al. Cold Spring Harb Perspect Biol. 2010 Aug;2(8):a002436. PMC2908766, F2

PI3K dependent signal pathway. Tyrosine phosphorylation of the YMNM motif via Src family kinases initiates the binding of the p85 subunit of PI3K. PI3K activity leads to the production of D-3 lipids, which recruit proteins via their pleckstrin homology domain (PH), including PDK1 and PKB/Akt. Once PKB is phosphorylated by PDK1, PKB phosphorylates its downstream targets including mTOR, IκB, GSK3β and Bad. Active mTOR and IκB result in increased NF-κB transcriptional activity whereas the phosphorylation of Bad and GSK3β results in increased survival and NFAT transcriptional regulation, respectively. The activation of NF-κB and NFAT (indicated by the dotted lines) induces the transcription of both Bcl-XL, a prosurvival factor, and IL-2, an important T-cell cytokine required for proliferation as well as other genes.

Possible Homo sapiens genes, matched automatically to the figure's text: CD28, BAD, PDK1, MTOR, GSK3B
